Roles of GSK-3 and microRNAs on epithelial mesenchymal transition and cancer stem cells
Roles of GSK-3 and microRNAs on epithelial mesenchymal transition and cancer stem cells. James A. McCubrey, et al. Oncotarget. 2017 Feb 21;8(8):14221-14250. PMC5355173, F3

On top of GSK-3 are transcription factors which are inactivated by GSK-3 phosphorylation that are indicated in grey diamonds. On bottom of GSK-3 are transcription factors which are activated by GSK-3 phosphorylation that are indicated in yellow diamonds. Indicated in red ovals are molecules in the Wnt/beta-catenin pathway which are activated by GSK-3 phosphorylation which are indicated in red ovals and beta-catenin which is indicated in an orange oval. Also indicated in a maroon oval is the Bax pro-apoptotic molecule. The mitochondrial localization of Bax is promoted when it is phosphorylated by GSK-3 and then it promotes apoptosis. Also indicated are some cell cycle and signaling proteins which are inactivated by GSK-3 phosphorylation (PTEN, Cyclin D1 and p21Cip-1) and beta-catenin which are indicated in grey symbols. This figure is presented to provide the reader an idea of the various transcription factors, kinases, phosphatases, apoptotic molecules, cell cycle regulator molecules which are regulated by GSK-3 phosphorylation and may influence EMT.

Automatic matches of the figure's words to Homo sapiens gene names (unchecked): APC, CTNNB1, LRP6, PTEN, BAX, CDK2, TP53, GLI3
